RFX3
Type: protein
Organism: Homo sapiens
Identifier: P48380
Protein name: Transcription factor RFX3

Targets:
- RFX3 up-regulates Cilium_assembly (phenotype) (indirect). PMID 32725242
- RFX3 up-regulates the activity of FOXJ1 by binding. PMID 23822649